1,2,3-trichloropropane
Rattus norvegicus, Comparative Toxicogenomics Database, MeSH C009536

1,2,3-trichloropropane results in decreased activity of protein:
- Bche (PMID 12692652)

1,2,3-trichloropropane results in increased activity of protein:
- Sord (PMID 12692652)
